One subsystem of iBWG_1329, a genome-scale metabolic model of Escherichia coli BW2952: 228 reactions and 180 genes (part 1 of 2).

reaction | equation | compartment | EC | gene rule | PMID
Acyl-carrier protein synthase | Apoprotein + Coenzyme A → Acyl carrier protein + H+ + Adenosine 3',5'-bisphosphate | cytosol | 2.7.8.7 | BWG_RS17455 or acpS [BWG_RS12815] | -
4-amino-4-deoxychorismate synthase | Chorismate + L-Glutamine → 4-amino-4-deoxychorismate + L-Glutamate | cytosol | 2.6.1.85 | BWG_RS16875 and pabB [BWG_RS08940] | -
4-aminobenzoate synthase | 4-amino-4-deoxychorismate → 4-Aminobenzoate + H+ + Pyruvate | cytosol | 4.1.3.38 | BWG_RS05245 | -
Dihydropteroate synthase | 4-Aminobenzoate + 6-hydroxymethyl-dihydropterin pyrophosphate → Dihydropteroate + Diphosphate | cytosol | 2.5.1.15 | BWG_RS15925 | -
Dihydrofolate synthase | ATP + Dihydropteroate + L-Glutamate → ADP + 7,8-Dihydrofolate + H+ + Phosphate | cytosol | 6.3.2.12, 6.3.2.17 | BWG_RS11525 | -
Dihydrofolate reductase | 7,8-Dihydrofolate + H+ + Nicotinamide adenine dinucleotide phosphate - reduced ⇌ Nicotinamide adenine dinucleotide phosphate + 5,6,7,8-Tetrahydrofolate | cytosol | 1.5.1.3 | BWG_RS07865 or folA [BWG_RS00250] | -
1-deoxy-D-xylulose 5-phosphate synthase | Glyceraldehyde 3-phosphate + H+ + Pyruvate → CO2 + 1-deoxy-D-xylulose 5-phosphate | cytosol | 2.2.1.7 | BWG_RS01705 | -
1-deoxy-D-xylulose reductoisomerase | 1-deoxy-D-xylulose 5-phosphate + H+ + Nicotinamide adenine dinucleotide phosphate - reduced → 2-C-methyl-D-erythritol 4-phosphate + Nicotinamide adenine dinucleotide phosphate | cytosol | 1.1.1.267 | BWG_RS00875 | -
2-C-methyl-D-erythritol 4-phosphate cytidylyltransferase | 2-C-methyl-D-erythritol 4-phosphate + CTP + H+ → 4-(cytidine 5'-diphospho)-2-C-methyl-D-erythritol + Diphosphate | cytosol | 2.7.7.60 | BWG_RS13735 | -
4-(cytidine 5'-diphospho)-2-C-methyl-D-erythritol kinase | 4-(cytidine 5'-diphospho)-2-C-methyl-D-erythritol + ATP → 2-phospho-4-(cytidine 5'-diphospho)-2-C-methyl-D-erythritol + ADP + H+ | cytosol | 2.7.1.148 | BWG_RS05725 | -
2-C-methyl-D-erythritol 2,4-cyclodiphosphate synthase | 2-phospho-4-(cytidine 5'-diphospho)-2-C-methyl-D-erythritol → 2-C-methyl-D-erythritol 2,4-cyclodiphosphate + CMP | cytosol | 4.6.1.12 | BWG_RS13730 | -
2C-methyl-D-erythritol 2,4 cyclodiphosphate dehydratase | 2-C-methyl-D-erythritol 2,4-cyclodiphosphate + 2 Flavodoxin reduced + H+ → 2 Flavodoxin semi oxidized + 1-hydroxy-2-methyl-2-(E)-butenyl 4-diphosphate + H2O | cytosol | - | (BWG_RS14510 and BWG_RS12560) or (BWG_RS03065 and BWG_RS12560) | -
1-hydroxy-2-methyl-2-(E)-butenyl 4-diphosphate reductase (dmpp) | 1-hydroxy-2-methyl-2-(E)-butenyl 4-diphosphate + H+ + Nicotinamide adenine dinucleotide - reduced → Dimethylallyl diphosphate + H2O + Nicotinamide adenine dinucleotide | cytosol | 1.17.1.2 | BWG_RS00140 | -
Dimethylallyltranstransferase | Dimethylallyl diphosphate + Isopentenyl diphosphate → Geranyl diphosphate + Diphosphate | cytosol | 2.5.1.1 | BWG_RS01710 | -
Geranyltranstransferase | Geranyl diphosphate + Isopentenyl diphosphate → Farnesyl diphosphate + Diphosphate | cytosol | 2.5.1.10 | BWG_RS01710 | -
Heme O synthase | Farnesyl diphosphate + H2O + Protoheme → Heme O + Diphosphate | cytosol | 2.5.1.- | BWG_RS01745 | -
Octaprenyl pyrophosphate synthase | Farnesyl diphosphate + 5 Isopentenyl diphosphate → All-trans-Octaprenyl diphosphate + 5 Diphosphate | cytosol | 2.5.1.90 | BWG_RS15975 | -
1,4-dihydroxy-2-naphthoate octaprenyltransferase | 1,4-Dihydroxy-2-naphthoate + H+ + All-trans-Octaprenyl diphosphate → 2-Demethylmenaquinol 8 + CO2 + Diphosphate | cytosol | 2.5.1.74 | BWG_RS19880 | -
S-adenosylmethione:2-demthylmenaquinole methyltransferase (menaquinone 8) | 2-Demethylmenaquinol 8 + S-Adenosyl-L-methionine → S-Adenosyl-L-homocysteine + H+ + Menaquinol 8 | cytosol | 2.1.1.163 | BWG_RS19380 | -
Hydroxybenzoate octaprenyltransferase | 4-Hydroxybenzoate + All-trans-Octaprenyl diphosphate → 3-Octaprenyl-4-hydroxybenzoate + Diphosphate | cytosol | 2.5.1.39 | BWG_RS20810 | -
Octaprenyl-hydroxybenzoate decarboxylase | 3-Octaprenyl-4-hydroxybenzoate + H+ → 2-Octaprenylphenol + CO2 | cytosol | 4.1.1.98 | BWG_RS19420 and BWG_RS11505 | -
2-Octaprenylphenol hydroxylase (anaerobic) | 2-Octaprenylphenol + 2 ATP + 3 H2O + Nicotinamide adenine dinucleotide → 2-Octaprenyl-6-hydroxyphenol + 2 ADP + 3 H+ + Nicotinamide adenine dinucleotide - reduced + 2 Phosphate | cytosol | - | - | -
2-octaprenyl-6-hydroxyphenol methylase | 2-Octaprenyl-6-hydroxyphenol + S-Adenosyl-L-methionine → 2-Octaprenyl-6-methoxyphenol + S-Adenosyl-L-homocysteine + H+ | cytosol | 2.1.1.222 | BWG_RS11090 | -
2-octaprenyl-6-methoxyphenol hydroxylase (anaerobic) | 2-Octaprenyl-6-methoxyphenol + 2 ATP + 3 H2O + Nicotinamide adenine dinucleotide → 2-Octaprenyl-6-methoxy-1,4-benzoquinol + 2 ADP + 3 H+ + Nicotinamide adenine dinucleotide - reduced + 2 Phosphate | cytosol | - | - | -
2-Octaprenyl-6-methoxy-benzoquinol methylase | 2-Octaprenyl-6-methoxy-1,4-benzoquinol + S-Adenosyl-L-methionine → 2-Octaprenyl-3-methyl-6-methoxy- 1,4-benzoquinol + S-Adenosyl-L-homocysteine + H+ | cytosol | 2.1.1.201 | BWG_RS19380 | -
2-Octaprenyl-3-methyl-6-methoxy-1,4-benzoquinol hydroxylase (anaerobic) | 2-Octaprenyl-3-methyl-6-methoxy- 1,4-benzoquinol + 2 ATP + 3 H2O + Nicotinamide adenine dinucleotide → 2-Octaprenyl-3-methyl-5-hydroxy-6-methoxy-1,4-benzoquinol + 2 ADP + 3 H+ + Nicotinamide adenine dinucleotide - reduced + 2 Phosphate | cytosol | - | - | -
3-Dimethylubiquinonol 3-methyltransferase | 2-Octaprenyl-3-methyl-5-hydroxy-6-methoxy-1,4-benzoquinol + S-Adenosyl-L-methionine → S-Adenosyl-L-homocysteine + H+ + Ubiquinol-8 | cytosol | 2.1.1.64 | BWG_RS11090 | -
2-Octaprenyl-3-methyl-6-methoxy-1,4-benzoquinol hydroxylase | 2-Octaprenyl-3-methyl-6-methoxy- 1,4-benzoquinol + 0.5 O2 → 2-Octaprenyl-3-methyl-5-hydroxy-6-methoxy-1,4-benzoquinol | cytosol | - | ubiF [BWG_RS02965] | -
2-octaprenyl-6-methoxyphenol hydroxylase | 2-Octaprenyl-6-methoxyphenol + 0.5 O2 → 2-Octaprenyl-6-methoxy-1,4-benzoquinol | cytosol | - | BWG_RS14570 | -
2-Octaprenylphenol hydroxylase | 2-Octaprenylphenol + 0.5 O2 → 2-Octaprenyl-6-hydroxyphenol | cytosol | - | ubiB [BWG_RS19390] | -
Undecaprenyl diphosphate synthase | Farnesyl diphosphate + 8 Isopentenyl diphosphate → 8 Diphosphate + Undecaprenyl diphosphate | cytosol | 2.5.1.31 | BWG_RS00880 | -
Isopentenyl-diphosphate D-isomerase | Isopentenyl diphosphate ⇌ Dimethylallyl diphosphate | cytosol | 5.3.3.2 | BWG_RS14480 | -
1-hydroxy-2-methyl-2-(E)-butenyl 4-diphosphate reductase (ipdp) | 1-hydroxy-2-methyl-2-(E)-butenyl 4-diphosphate + H+ + Nicotinamide adenine dinucleotide - reduced → H2O + Isopentenyl diphosphate + Nicotinamide adenine dinucleotide | cytosol | 1.17.1.2 | BWG_RS00140 | -
2C-methyl-D-erythritol 2,4 cyclodiphosphate dehydratase | 2-C-methyl-D-erythritol 2,4-cyclodiphosphate + Nicotinamide adenine dinucleotide - reduced → 1-hydroxy-2-methyl-2-(E)-butenyl 4-diphosphate + H2O + Nicotinamide adenine dinucleotide | cytosol | - | BWG_RS12560 | -
Pyridoxine 5'-phosphate synthase | 1-deoxy-D-xylulose 5-phosphate + Nicotinamide adenine dinucleotide + O-Phospho-4-hydroxy-L-threonine → CO2 + 2 H2O + H+ + Nicotinamide adenine dinucleotide - reduced + Pyridoxine 5'-phosphate + Phosphate | cytosol | - | BWG_RS00270 and BWG_RS12820 | -
Pyridoxine 5'-phosphate oxidase (anaerboic | Nicotinamide adenine dinucleotide + Pyridoxine 5'-phosphate → H+ + Nicotinamide adenine dinucleotide - reduced + Pyridoxal 5'-phosphate | cytosol | - | - | -
D-alanine transaminase | D-Alanine + Pyridoxal 5'-phosphate → Pyridoxamine 5'-phosphate + Pyruvate | cytosol | - | BWG_RS12740 or BWG_RS04050 | -
Hypothetical enyme | H2O + Pyridoxamine 5'-phosphate → Phosphate + Pyridoxamine | cytosol | 3.1.3.74 | - | -
Pyridoxamine kinase | ATP + Pyridoxamine → ADP + H+ + Pyridoxamine 5'-phosphate | cytosol | 2.7.1.35 | pdxK [BWG_RS12055] | -
Pyridoxamine 5'-phosphate oxidase | H2O + O2 + Pyridoxamine 5'-phosphate → Hydrogen peroxide + Ammonium + Pyridoxal 5'-phosphate | cytosol | 1.4.3.5 | BWG_RS08035 | -
Alanine transaminase | L-Alanine + Pyridoxal 5'-phosphate → Pyridoxamine 5'-phosphate + Pyruvate | cytosol | - | BWG_RS04050 or BWG_RS12740 | -
Pyridoxal 5-phosphate phosphatase | H2O + Pyridoxal 5'-phosphate → Phosphate + Pyridoxal | cytosol | 3.1.3.74 | BWG_RS01840 or BWG_RS19345 or BWG_RS03515 | -
Pyridoxal kinase | ATP + Pyridoxal → ADP + H+ + Pyridoxal 5'-phosphate | cytosol | 2.7.1.35 | BWG_RS08025 or pdxK [BWG_RS12055] | -
Pyridoxine 5'-phosphate oxidase | O2 + Pyridoxine 5'-phosphate → Hydrogen peroxide + Pyridoxal 5'-phosphate | cytosol | 1.4.3.5 | BWG_RS08035 | -
Pyridoxine 5-phosphate phosphatase | H2O + Pyridoxine 5'-phosphate → Phosphate + Pyridoxine | cytosol | 3.1.3.74 | BWG_RS03515 | -
Pyridoxine kinase | ATP + Pyridoxine → ADP + H+ + Pyridoxine 5'-phosphate | cytosol | 2.7.1.35 | pdxK [BWG_RS12055] | -
Thiazole phosphate synthesis | ATP + Dehydroglycine + 1-deoxy-D-xylulose 5-phosphate + H+ + IscS with bound sulfur + Nicotinamide adenine dinucleotide phosphate - reduced → 4-Methyl-5-(2-phosphoethyl)-thiazole + AMP + CO2 + 2 H2O + IscS sulfur acceptor protein + Nicotinamide adenine dinucleotide phosphate + Diphosphate | cytosol | - | BWG_RS12635 and BWG_RS20200 and BWG_RS20185 and BWG_RS01720 and BWG_RS20195 | -
Thiamine-phosphate diphosphorylase | 2-Methyl-4-amino-5-hydroxymethylpyrimidine diphosphate + 4-Methyl-5-(2-phosphoethyl)-thiazole + H+ → Diphosphate + Thiamin monophosphate | cytosol | 2.5.1.3 | BWG_RS20205 | -
Thiamine-phosphate kinase | ATP + Thiamin monophosphate → ADP + Thiamine diphosphate | cytosol | 2.7.4.16 | BWG_RS01690 | -
Thiamin pyrophosphatase | H2O + Thiamine diphosphate → H+ + Phosphate + Thiamin monophosphate | cytosol | 3.6.1.-, 3.6.1.15 | BWG_RS05440 | -
ThDP adenylyl transferase | ADP + H+ + Thiamine diphosphate → Adenosine thiamine triphosphate + Phosphate | cytosol | 2.7.7 | - | -
ISC Cysteine desulfuration | L-Cysteine + IscS sulfur acceptor protein → L-Alanine + IscS with bound sulfur | cytosol | - | BWG_RS12635 | -
8-amino-7-oxononanoate synthase | L-Alanine + Pimeloyl-[acyl-carrier protein] → 8-Amino-7-oxononanoate + Acyl carrier protein + CO2 | cytosol | 2.3.1.47 | BWG_RS03565 | -
Adenosylmethionine-8-amino-7-oxononanoate transaminase | 8-Amino-7-oxononanoate + S-Adenosyl-L-methionine ⇌ S-Adenosyl-4-methylthio-2-oxobutanoate + 7,8-Diaminononanoate | cytosol | 2.6.1.62 | BWG_RS03555 | -
Dethiobiotin synthase | ATP + CO2 + 7,8-Diaminononanoate → ADP + Dethiobiotin + 3 H+ + Phosphate | cytosol | 6.3.3.3 | BWG_RS03575 | -
Biotin synthase | [2Fe-2S] iron-sulfur cluster + S-Adenosyl-L-methionine + Dethiobiotin → [2Fe-1S] desulfurated iron-sulfur cluster + Biotin + 5'-Deoxyadenosine + H+ + L-Methionine | cytosol | - | BWG_RS03560 | -
ISC [2Fe-2S] regeneration | [2Fe-1S] desulfurated iron-sulfur cluster + IscS with bound sulfur + IscU scaffold protein → 4 H+ + IscS sulfur acceptor protein + IscU with bound [2Fe-2S] cluster | cytosol | - | BWG_RS12635 and BWG_RS12630 | -
ISC [2Fe-2S] Synthesis II | Flavin adenine dinucleotide reduced + 2 Fe2+ + 2 IscS with bound sulfur + IscU with bound [2Fe-2S] cluster → Flavin adenine dinucleotide oxidized + 6 H+ + 2 IscS sulfur acceptor protein + IscU with two bound [2Fe-2S] clusters | cytosol | - | BWG_RS19250 and BWG_RS12635 and BWG_RS12630 | -
ISC [4Fe-4S] Reduction | Flavin adenine dinucleotide reduced + 2 H+ + IscU with two bound [2Fe-2S] clusters → Flavin adenine dinucleotide oxidized + IscU with bound [4Fe-4S] cluster | cytosol | - | BWG_RS12630 | -
ISC [4Fe-4S] Transfer | 4 H+ + IscU with bound [4Fe-4S] cluster → [4Fe-4S] iron-sulfur cluster + IscU scaffold protein | cytosol | - | BWG_RS12625 and BWG_RS12630 | -
Iron-sulfur cluster damage (peroxide, spontaneous) | 2 [4Fe-4S] iron-sulfur cluster + Hydrogen peroxide + 2 H+ → 2 [3Fe-4S] damaged iron-sulfur cluster + 2 Iron (Fe3+) + 2 H2O | cytosol | - | none (spontaneous) | -
Iron-sulfur cluster repair | [3Fe-4S] damaged iron-sulfur cluster + Fe2+ → [4Fe-4S] iron-sulfur cluster | cytosol | - | BWG_RS21700 | -
Iron-sulfur cluster damage (nitrous oxide, spontaneous) | 2 [4Fe-4S] iron-sulfur cluster + 2 H+ + 2 Nitric oxide → 2 [3Fe-4S] damaged iron-sulfur cluster + 2 Iron (Fe3+) + H2O + Nitrous oxide | cytosol | - | none (spontaneous) | -
Fe(III) reduction | Flavin adenine dinucleotide reduced + 2 Iron (Fe3+) → Flavin adenine dinucleotide oxidized + 2 Fe2+ + 2 H+ | cytosol | - | BWG_RS19425 | -
Ferrochelatase | Fe2+ + Protoporphyrin → 2 H+ + Protoheme | cytosol | 4.99.1.1 | BWG_RS01985 | -
ISC [2Fe-2S] Synthesis | Flavin adenine dinucleotide reduced + 2 Fe2+ + 2 IscS with bound sulfur + IscU scaffold protein → Flavin adenine dinucleotide oxidized + 6 H+ + 2 IscS sulfur acceptor protein + IscU with bound [2Fe-2S] cluster | cytosol | - | BWG_RS19250 and BWG_RS12635 and BWG_RS12630 | -
ISC [2Fe-2S] Transfer | 4 H+ + IscU with bound [2Fe-2S] cluster → [2Fe-2S] iron-sulfur cluster + IscU scaffold protein | cytosol | - | BWG_RS12625 and BWG_RS12630 | -
SUF [2Fe-2S] Synthesis | ATP + Flavin adenine dinucleotide reduced + 2 Fe2+ + H2O + SufBCD scaffold complex + 2 SufSE with bound sulfur → ADP + Flavin adenine dinucleotide oxidized + 7 H+ + Phosphate + SufBCD with bound [2Fe-2S] cluster + 2 SufSE sulfur acceptor complex | cytosol | - | BWG_RS19250 and BWG_RS08265 and BWG_RS08260 and BWG_RS08255 and BWG_RS08245 and BWG_RS08250 | -
SUF [2Fe-2S] Transfer | 4 H+ + SufBCD with bound [2Fe-2S] cluster → [2Fe-2S] iron-sulfur cluster + SufBCD scaffold complex | cytosol | - | BWG_RS08270 and BWG_RS08265 and BWG_RS08260 and BWG_RS08255 | -
SUF [2Fe-2S] regeneration | [2Fe-1S] desulfurated iron-sulfur cluster + ATP + H2O + SufBCD scaffold complex + SufSE with bound sulfur → ADP + 5 H+ + Phosphate + SufBCD with bound [2Fe-2S] cluster + SufSE sulfur acceptor complex | cytosol | - | BWG_RS08265 and BWG_RS08260 and BWG_RS08255 and BWG_RS08245 and BWG_RS08250 | -
SUF [2Fe-2S] Synthesis II | ATP + Flavin adenine dinucleotide reduced + 2 Fe2+ + H2O + SufBCD with bound [2Fe-2S] cluster + 2 SufSE with bound sulfur → ADP + Flavin adenine dinucleotide oxidized + 7 H+ + Phosphate + SufBCD with two bound [2Fe-2S] clusters + 2 SufSE sulfur acceptor complex | cytosol | - | BWG_RS19250 and BWG_RS08265 and BWG_RS08260 and BWG_RS08255 and BWG_RS08245 and BWG_RS08250 | -
SUF [4Fe-4S] Reduction | Flavin adenine dinucleotide reduced + 2 H+ + SufBCD with two bound [2Fe-2S] clusters → Flavin adenine dinucleotide oxidized + SufBCD with bound [4Fe-4S] cluster | cytosol | - | BWG_RS08265 and BWG_RS08260 and BWG_RS08255 | -
SUF [4Fe-4S] Transfer | 4 H+ + SufBCD with bound [4Fe-4S] cluster → [4Fe-4S] iron-sulfur cluster + SufBCD scaffold complex | cytosol | - | BWG_RS08270 and BWG_RS08265 and BWG_RS08260 and BWG_RS08255 | -
Lipoate synthase | [4Fe-4S] iron-sulfur cluster + 2 S-Adenosyl-L-methionine + H+ + Nicotinamide adenine dinucleotide + Octanoate (protein bound) → [2Fe-2S] iron-sulfur cluster + 2 5'-Deoxyadenosine + 2 Fe2+ + Lipoate (protein bound) + 2 L-Methionine + Nicotinamide adenine dinucleotide - reduced | cytosol | - | BWG_RS02790 | -
5'-deoxyadenosine nuclosidase | 5'-Deoxyadenosine + H2O → 5'-deoxyribose + Adenine | cytosol | - | BWG_RS00810 | -
Sirohydrochlorin ferrochelatase | Fe2+ + Sirohydrochlorin → 3 H+ + Siroheme | cytosol | 4.99.1.4 | BWG_RS16915 | -
SUF Cysteine desulfuration | L-Cysteine + SufSE sulfur acceptor complex → L-Alanine + SufSE with bound sulfur | cytosol | - | BWG_RS08245 and BWG_RS08250 | -
MoaD sulfuration (nadh, assumed) | IscS with bound sulfur + MoaD Protein with bound AMP + Nicotinamide adenine dinucleotide - reduced → AMP + IscS sulfur acceptor protein + MoaD Protein with thiocarboxylate + Nicotinamide adenine dinucleotide | cytosol | - | BWG_RS12635 and moaD [BWG_RS03610] | -
Molybdopterin synthase | Cyclic pyranopterin monophosphate + Copper + 2 MoaD Protein with thiocarboxylate → 5 H+ + 2 MoaD Protein with carboxylate + Molybdopterin | cytosol | - | moaD [BWG_RS03610] and moaE [BWG_RS03615] | -
Molybdopterin synthase sulfurylase | ATP + H+ + MoaD Protein with carboxylate → MoaD Protein with bound AMP + Diphosphate | cytosol | - | BWG_RS03825 | -
Molybdopterin adenylyltransferase | ATP + H+ + Molybdopterin → Adenylated molybdopterin + Diphosphate | cytosol | 2.7.7.75 | BWG_RS00050 | -
Tungsten bispterin cofactor synthase | Adenylated molybdopterin + Tungsten binding cofactor → AMP + Tungsten bispterin cofactor + Copper | cytosol | - | BWG_RS03830 | -
Tungsten bispterin guanine dinucleotide synthase (single GDP) | Tungsten bispterin cofactor + GTP + H+ → Tungsten bispterin cofactor mono-guanine dinucleotide + Diphosphate | cytosol | - | mobA [BWG_RS19490] or (mobA [BWG_RS19490] and BWG_RS19485) | -
Tungsten bispterin guanine dinucleotide synthase | Tungsten bispterin cofactor mono-guanine dinucleotide + GTP + H+ → Tungsten bispterin cofactor guanine dinucleotide + Diphosphate | cytosol | - | mobA [BWG_RS19490] or (mobA [BWG_RS19490] and BWG_RS19485) | -
Bis-molybdenum cofactor synthase | Molybdenum cofactor + Adenylated molybdopterin → AMP + Bis-molybdenum cofactor + Copper | cytosol | - | BWG_RS03830 | -
Bis-molybdopterin guanine dinucleotide synthase (single GDP) | Bis-molybdenum cofactor + GTP + H+ → Bis-molybdopterin mono-guanine dinucleotide + Diphosphate | cytosol | - | mobA [BWG_RS19490] or (mobA [BWG_RS19490] and BWG_RS19485) | -
Bis-molybdopterin guanine dinucleotide synthase | Bis-molybdopterin mono-guanine dinucleotide + GTP + H+ → Bis-molybdopterin guanine dinucleotide + Diphosphate | cytosol | - | mobA [BWG_RS19490] or (mobA [BWG_RS19490] and BWG_RS19485) | -
Molybdenum cofactor synthase | 2 H+ + Molybdate + Adenylated molybdopterin → AMP + Copper + H2O + Molybdenum cofactor | cytosol | - | BWG_RS03830 | -
Molybdopterin guanine dinucleotide synthase | GTP + H+ + Molybdenum cofactor → Molybdopterin guanine dinucleotide + Diphosphate | cytosol | - | mobA [BWG_RS19490] or (mobA [BWG_RS19490] and BWG_RS19485) | -
Molybdopterin cytidine dinucleotide synthase | CTP + H+ + Molybdenum cofactor → Molybdopterin cytosine dinucleotide + Diphosphate | cytosol | - | BWG_RS14415 | -
Tungsten pterin cofactor synthase | 2 H+ + Adenylated molybdopterin + Tungstate → AMP + Copper + H2O + Tungsten binding cofactor | cytosol | - | BWG_RS03830 | -
Thiazole phosphate synthesis | ATP + L-Cysteine + 1-deoxy-D-xylulose 5-phosphate + L-Tyrosine → 4-Hydroxy-benzyl alcohol + 4-Methyl-5-(2-phosphoethyl)-thiazole + L-Alanine + AMP + CO2 + H2O + H+ + Diphosphate | cytosol | - | BWG_RS12635 and BWG_RS20200 and (BWG_RS20185 and BWG_RS20190) and BWG_RS01720 and BWG_RS20195 | -
Glutamyl-tRNA synthetase | ATP + L-Glutamate + TRNA (Glu) → AMP + L-Glutamyl-tRNA(Glu) + Diphosphate | cytosol | 6.1.1.17, 6.1.1.24 | BWG_RS11955 | -
Glutamyl-tRNA reductase | L-Glutamyl-tRNA(Glu) + H+ + Nicotinamide adenine dinucleotide phosphate - reduced → L-Glutamate 1-semialdehyde + Nicotinamide adenine dinucleotide phosphate + TRNA (Glu) | cytosol | 1.2.1.70 | BWG_RS05735 | -
Glutamate-1-semialdehyde aminotransferase | L-Glutamate 1-semialdehyde ⇌ 5-Amino-4-oxopentanoate | cytosol | 5.4.3.8 | BWG_RS00785 | -
Porphobilinogen synthase | 2 5-Amino-4-oxopentanoate → 2 H2O + H+ + Porphobilinogen | cytosol | 4.2.1.24 | BWG_RS01435 | -
Hydroxymethylbilane synthase | H2O + 4 Porphobilinogen → Hydroxymethylbilane + 4 Ammonium | cytosol | 2.5.1.61, 4.3.1.8 | BWG_RS19240 | -
Uroporphyrinogen-III synthase | Hydroxymethylbilane → H2O + Uroporphyrinogen III | cytosol | 4.2.1.75 | BWG_RS19235 | -
Uroporphyrinogen methyltransferase | 2 S-Adenosyl-L-methionine + Uroporphyrinogen III → 2 S-Adenosyl-L-homocysteine + Dihydrosirohydrochlorin + H+ | cytosol | 2.1.1.107 | BWG_RS19230 or BWG_RS16915 | -
Sirohydrochlorin dehydrogenase (NAD) | Dihydrosirohydrochlorin + Nicotinamide adenine dinucleotide → H+ + Nicotinamide adenine dinucleotide - reduced + Sirohydrochlorin | cytosol | 1.3.1.76 | BWG_RS16915 | -
Sirohydrochlorin cobaltochelatase | Co2+ + Dihydrosirohydrochlorin → Cobalt-precorrin-2 + 2 H+ | cytosol | 4.99.1.3 | BWG_RS16915 | -
Uroporphyrinogen decarboxylase (uroporphyrinogen III) | 4 H+ + Uroporphyrinogen III → 4 CO2 + Coproporphyrinogen III | cytosol | 4.1.1.37 | BWG_RS20225 | -
Coproporphyrinogen oxidase (O2 required) | Coproporphyrinogen III + 2 H+ + O2 → 2 CO2 + 2 H2O + Protoporphyrinogen IX | cytosol | 1.3.3.3 | BWG_RS12145 | -
Protoporphyrinogen oxidase (aerobic) | 1.5 O2 + Protoporphyrinogen IX → 3 H2O + Protoporphyrin | cytosol | 1.3.3.4 | hemG [BWG_RS19455] | -
Protoporphyrinogen oxidase (anaerobic) | 3 Fumarate + Protoporphyrinogen IX → Protoporphyrin + 3 Succinate | cytosol | 1.3.3.4 | hemG [BWG_RS19455] | -
Oxygen Independent coproporphyrinogen-III oxidase | 2 S-Adenosyl-L-methionine + Coproporphyrinogen III → 2 CO2 + 2 5'-Deoxyadenosine + 2 L-Methionine + Protoporphyrinogen IX | cytosol | 1.3.98.3, 1.3.99.22 | BWG_RS19540 | -
Gamma-glutamylcysteine synthetase | ATP + L-Cysteine + L-Glutamate → ADP + Gamma-L-Glutamyl-L-cysteine + H+ + Phosphate | cytosol | 6.3.2.2 | BWG_RS13425 | -
Glutathione synthetase | ATP + Gamma-L-Glutamyl-L-cysteine + Glycine → ADP + Reduced glutathione + H+ + Phosphate | cytosol | 6.3.2.3 | BWG_RS14760 | -

Subsystem: Cofactor and Prosthetic Group Biosynthesis